capsazepine
Homo sapiens, Comparative Toxicogenomics Database, MeSH C071423

Capsazepine results in increased activity of protein:
- CASP9 (PMID 38748041)

Capsazepine results in increased splicing of mRNA:
- FLT1 (PMID 38748041)

Capsazepine affects the expression of mRNA:
- MMP1 (PMID 17508023)

Capsazepine affects the expression of protein:
- MMP1 (PMID 17508023)

Capsazepine results in increased expression of mRNA:
- PGF (PMID 38748041)

Interactions in context:
- capsazepine inhibits the reaction [Capsaicin results in increased phosphorylation of AKT1 protein] (PMID 19059400)
- capsazepine inhibits the reaction [Capsaicin results in increased expression of AR protein] (PMID 19059400)
- capsazepine inhibits the reaction [Capsaicin results in increased expression of CALCA mRNA] (PMID 18584893)
- capsazepine inhibits the reaction [Capsaicin results in increased expression of CALCB mRNA] (PMID 18584893)
- capsazepine inhibits the reaction [Capsaicin results in increased cleavage of and results in increased activity of CASP3 protein] (PMID 17442041)
- capsazepine inhibits the reaction [cannabidivarin results in increased activity of CASP8 protein] (PMID 38748041)
- capsazepine inhibits the reaction [cannabidivarin results in increased activity of CASP9 protein] (PMID 38748041)
- capsazepine inhibits the reaction [Capsaicin results in increased expression of CXCL8 mRNA] (PMID 16173059)
- capsazepine inhibits the reaction [Capsaicin results in increased secretion of CXCL8 protein] (PMID 20619260)
- [capsazepine co-treated with cannabidivarin] results in increased expression of DDIT3 mRNA (PMID 38748041)
- [capsazepine co-treated with cannabidivarin] results in increased phosphorylation of EIF2S1 protein (PMID 38748041)
- capsazepine promotes the reaction [methanandamide promotes the reaction [IL1B protein results in increased expression of and results in increased activity of F3 protein]] (PMID 27556861)
- [capsazepine co-treated with cannabidivarin] results in increased splicing of FLT1 mRNA (PMID 38748041)
- [capsazepine co-treated with cannabigerol] results in increased splicing of FLT1 mRNA (PMID 38748041)
- capsazepine inhibits the reaction [Cannabidiol results in decreased expression of GSK3B protein] (PMID 28025562)
- capsazepine inhibits the reaction [Cannabidiol results in decreased expression of GSK3B protein modified form] (PMID 28025562)
- capsazepine inhibits the reaction [cannabidivarin results in increased expression of HSPA5 mRNA] (PMID 38748041)
- capsazepine inhibits the reaction [cannabigerol results in increased expression of HSPA5 mRNA] (PMID 38748041)
- capsazepine inhibits the reaction [Cannabidiol results in increased expression of ICAM1 mRNA] (PMID 22198381)
- capsazepine inhibits the reaction [Capsaicin results in increased expression of IL6 mRNA] (PMID 16173059, 17306835)
- capsazepine inhibits the reaction [Capsaicin results in increased expression of IL6 protein] (PMID 17306835, 17560936)
- capsazepine inhibits the reaction [Capsaicin results in increased secretion of IL6 protein] (PMID 20619260, 21474332)
- capsazepine inhibits the reaction [Capsaicin results in increased phosphorylation of and results in increased activity of MAP3K7 protein] (PMID 22171160)
- capsazepine inhibits the reaction [Capsaicin results in increased phosphorylation of MAPK1 protein] (PMID 19059400)
- capsazepine inhibits the reaction [Capsaicin results in increased phosphorylation of MAPK3 protein] (PMID 19059400)
- capsazepine inhibits the reaction [Capsaicin results in increased phosphorylation of and results in increased activity of MAPK8 protein] (PMID 22171160)
- capsazepine inhibits the reaction [Capsaicin results in increased expression of MMP1 protein] (PMID 17508023)
- capsazepine inhibits the reaction [Citric Acid results in increased secretion of MUC5AC protein] (PMID 22566028)
- capsazepine inhibits the reaction [cannabidivarin results in increased expression of PGF mRNA] (PMID 38748041)
- capsazepine inhibits the reaction [Colforsin results in increased phosphorylation of PPP1R12A protein] (PMID 21474433)
- capsazepine inhibits the reaction [methanandamide results in increased expression of TIMP1 protein] (PMID 18159069)
- capsazepine inhibits the reaction [Capsaicin results in increased secretion of TNF protein] (PMID 21474332)
- capsazepine binds to and results in decreased activity of TRPV1 protein (PMID 12922928)
- capsazepine inhibits the reaction [anandamide binds to and results in increased activity of TRPV1 protein] (PMID 11278420)
- capsazepine inhibits the reaction [Cannabidiol results in increased activity of TRPV1 protein] (PMID 11606325, 31096838)
- capsazepine inhibits the reaction [[Cannabidiol results in increased activity of TRPV1 protein] which results in increased uptake of Calcium] (PMID 11606325)
- capsazepine inhibits the reaction [Capsaicin binds to and results in increased activity of TRPV1 protein] (PMID 11278420)
- capsazepine inhibits the reaction [Capsaicin promotes the reaction [TRPV1 protein results in increased abundance of Calcium]] (PMID 18230619)
- capsazepine inhibits the reaction [Capsaicin promotes the reaction [TRPV1 protein results in increased uptake of Calcium]] (PMID 17442041)
- capsazepine inhibits the reaction [Capsaicin results in increased activity of TRPV1 protein] (PMID 31096838)
- capsazepine inhibits the reaction [Citric Acid results in increased activity of TRPV1 protein] (PMID 22566028)
- capsazepine inhibits the reaction [N-(4-hydroxyphenyl)arachidonylamide binds to and results in increased activity of TRPV1 protein] (PMID 11278420)
- capsazepine inhibits the reaction [Phosphatidylinositol 4,5-Diphosphate affects the reaction [Capsaicin results in increased activity of TRPV1 protein]] (PMID 15363968)
- capsazepine inhibits the reaction [Sodium affects the reaction [TRPV1 protein results in increased abundance of Calcium]] (PMID 18230619)
- capsazepine promotes the reaction [Capsaicin results in increased activity of TRPV1 protein] (PMID 22566028)
- capsazepine inhibits the reaction [cannabidivarin results in increased expression of VEGFA mRNA] (PMID 38748041)
- capsazepine inhibits the reaction [cannabigerol results in increased expression of VEGFA mRNA] (PMID 38748041)

Effects on cell and tissue processes:
- capsazepine inhibits the reaction [Capsaicin results in increased apoptotic process], in Urinary Bladder, Cell Line, Tumor (PMID 19502594)
- capsazepine inhibits the reaction [[[Cannabidiol results in increased activity of TRPV1 protein] which results in increased calcium ion import] which results in increased uptake of Calcium], in HEK293 Cells (PMID 31096838)
- capsazepine inhibits the reaction [[[Capsaicin results in increased activity of TRPV1 protein] which results in increased calcium ion import] which results in increased uptake of Calcium], in HEK293 Cells (PMID 31096838)
- capsazepine inhibits the reaction [Capsaicin results in decreased cell cycle], in Urinary Bladder, Cell Line, Tumor (PMID 19502594)
- capsazepine inhibits the reaction [Capsaicin results in increased cell death], in Urinary Bladder, Cell Line, Tumor (PMID 19592070)
- capsazepine inhibits the reaction [Capsaicin results in decreased cell population proliferation], in Urinary Bladder, Cell Line, Tumor (PMID 19502594, 19592070)
- capsazepine inhibits the reaction [[evodiamine affects cellular calcium ion homeostasis] which results in increased abundance of Calcium], in Stomach, Cell Line, Tumor, Intracellular Space (PMID 34808100)
- capsazepine inhibits the reaction [evodiamine results in decreased cellular metabolic process], in Stomach, Cell Line, Tumor (PMID 34808100)
- capsazepine results in increased glutathione metabolic process, in MCF-7 Cells (PMID 32040846)
- [capsazepine results in increased glutathione metabolic process] which results in increased abundance of Glutathione, in MCF-7 Cells (PMID 32040846)
- capsazepine inhibits the reaction [bisphenol A results in increased lipid oxidation], in MCF-7 Cells (PMID 32040846)
- capsazepine inhibits the reaction [[bisphenol A results in increased lipid oxidation] which results in increased abundance of Lipid Peroxides], in MCF-7 Cells (PMID 32040846)
- capsazepine inhibits the reaction [bisphenol A results in increased negative regulation of mitochondrial membrane potential], in MCF-7 Cells (PMID 32040846)
- capsazepine results in increased positive regulation of apoptotic process, in MCF-7 Cells (PMID 32040846)
- capsazepine inhibits the reaction [Capsaicin results in increased positive regulation of cytosolic calcium ion concentration], in Cornea, Keratinocytes, Cell Line, Transformed (PMID 30524369)
- capsazepine inhibits the reaction [Eugenol results in increased positive regulation of cytosolic calcium ion concentration], in Neuroglia, Cell Line, Tumor (PMID 25455450)
- capsazepine inhibits the reaction [VEGFA protein results in increased positive regulation of cytosolic calcium ion concentration], in Cornea, Keratinocytes, Cell Line, Transformed (PMID 30524369)
- capsazepine results in increased positive regulation of glutathione peroxidase activity, in MCF-7 Cells (PMID 32040846)
- capsazepine inhibits the reaction [Capsaicin results in increased positive regulation of monoatomic ion transmembrane transport], in Cornea, Keratinocytes, Cell Line, Transformed (PMID 30524369)
- capsazepine inhibits the reaction [VEGFA protein results in increased positive regulation of monoatomic ion transmembrane transport], in Cornea, Keratinocytes, Cell Line, Transformed (PMID 30524369)
- capsazepine inhibits the reaction [Cannabidiol results in increased positive regulation of phosphatidylinositol 3-kinase signaling], in Gingiva, Mesenchymal Stem Cells, Cells, Cultured (PMID 28025562)
- capsazepine inhibits the reaction [Cannabidiol results in increased positive regulation of protein kinase B signaling], in Gingiva, Mesenchymal Stem Cells, Cells, Cultured (PMID 28025562)
- capsazepine inhibits the reaction [bisphenol A results in increased positive regulation of reactive oxygen species biosynthetic process], in MCF-7 Cells (PMID 32040846)
- capsazepine inhibits the reaction [[evodiamine affects reactive oxygen species metabolic process] which results in increased abundance of Reactive Oxygen Species], in Stomach, Cell Line, Tumor, Intracellular Space (PMID 34808100)
- capsazepine affects regulation of mitochondrial membrane potential, in Trophoblasts, Cell Line, Transformed, Mitochondria (PMID 38748041)
- capsazepine inhibits the reaction [Capsaicin results in decreased regulation of mitochondrial membrane potential], in Urinary Bladder, Cell Line, Tumor (PMID 19592070)
- capsazepine promotes the reaction [cannabigerol affects regulation of mitochondrial membrane potential], in Trophoblasts, Cell Line, Transformed, Mitochondria (PMID 38748041)
- capsazepine inhibits the reaction [Capsaicin results in increased response to oxidative stress], in Urinary Bladder, Cell Line, Tumor (PMID 19592070)
